Tppp (tubulin polymerization promoting protein)
Mus musculus, PhosphoSitePlus regulatory sites

Protein type: Cytoskeletal
UniProt: Q7TQD2

Modified sites with a known effect (1):
- T161 phosphorylation: TKAVSSPtVSRLTDT | domain p25-alpha | process: cytoskeletal reorganization | note: spine development | PMID 25456499
